Carbohydrates
Mus musculus, Comparative Toxicogenomics Database, MeSH D002241

Carbohydrates results in decreased activity of protein:
- Pon2 (PMID 16332370)

Carbohydrates results in increased activity of protein:
- Pon2 (PMID 16332370)
